MNXR156984: Exchange of 1-Docosahexenoylglycerophosphocholine (Delta 4, 7, 10, 13, 16, 19), Sn1-Lpc (22:6)

Reaction: 1-Docosahexenoylglycerophosphocholine (Delta 4, 7, 10, 13, 16, 19), Sn1-Lpc (22:6) (MNXM744818) [side 1] = 1-Docosahexenoylglycerophosphocholine (Delta 4, 7, 10, 13, 16, 19), Sn1-Lpc (22:6) (MNXM744818) [side 2]
Mass and charge balanced. Transport between compartments.
Compounds:
- 1-Docosahexenoylglycerophosphocholine (Delta 4, 7, 10, 13, 16, 19), Sn1-Lpc (22:6) (MNXM744818; biggM:pcholn226_hs), C30H51NO7P, charge 1, SMILES CC/C=C/C/C=C/C/C=C/C/C=C/C/C=C/C/C=C\CCC(=O)OC[C@@H](O)COP(=O)(O)OCC[N+](C)(C)C

The same reaction in each source database:
- BiGG EX_pcholn226_hs_e (Exchange of 1-Docosahexenoylglycerophosphocholine (Delta 4, 7, 10, 13, 16, 19), Sn1-Lpc (22:6)): 1-Docosahexenoylglycerophosphocholine (Delta 4, 7, 10, 13, 16, 19), Sn1-Lpc (22:6) [model boundary] = 1-Docosahexenoylglycerophosphocholine (Delta 4, 7, 10, 13, 16, 19), Sn1-Lpc (22:6) [extracellular]
- BiGG PCHLN225_HSt1e (Transport of 1-Docosahexenoylglycerophosphocholine (Delta 4, 7, 10, 13, 16, 19), Sn1-Lpc (22:6), Vescicular): 1-Docosahexenoylglycerophosphocholine (Delta 4, 7, 10, 13, 16, 19), Sn1-Lpc (22:6) [cytosol] = 1-Docosahexenoylglycerophosphocholine (Delta 4, 7, 10, 13, 16, 19), Sn1-Lpc (22:6) [extracellular]
